3-deoxy-D-manno-octulosonate biosynthesis in Photorhabdus laumondii subsp. laumondii (strain DSM 15139 / CIP 105565 / TT01) (Photorhabdus luminescens subsp. laumondii)

Class: Carbohydrate biosynthesis

Sub-pathway: 3-deoxy-D-manno-octulosonate from D-ribulose 5-phosphate
Step 2 of 3: 2-dehydro-3-deoxyphosphooctonate aldolase, gene kdsA (plu2073), UniProt Q7N583, EC 2.5.1.55
  D-arabinose 5-phosphate + phosphoenolpyruvate + H2O = 3-deoxy-alpha-D-manno-2-octulosonate-8-phosphate + phosphate [RHEA:14053]
  Location: Cytoplasm
  Evidence for the pathway: by sequence model
